PCB 180
Oryctolagus cuniculus, Comparative Toxicogenomics Database, MeSH C410127

Interactions in context:
- [2,4,4'-trichlorobiphenyl co-treated with 2,4,5,2',5'-pentachlorobiphenyl co-treated with 2,3',4,4',5-pentachlorobiphenyl co-treated with 2,2',3',4,4',5-hexachlorobiphenyl co-treated with 2,4,5,2',4',5'-hexachlorobiphenyl co-treated with PCB 180] results in increased expression of CYP1A1 mRNA (PMID 15808785)
- [2,4,4'-trichlorobiphenyl co-treated with 2,4,5,2',5'-pentachlorobiphenyl co-treated with 2,3',4,4',5-pentachlorobiphenyl co-treated with 2,2',3',4,4',5-hexachlorobiphenyl co-treated with 2,4,5,2',4',5'-hexachlorobiphenyl co-treated with PCB 180] results in increased expression of CYP1B1 mRNA (PMID 15808785)
- [2,4,4'-trichlorobiphenyl co-treated with 2,4,5,2',5'-pentachlorobiphenyl co-treated with 2,3',4,4',5-pentachlorobiphenyl co-treated with 2,2',3',4,4',5-hexachlorobiphenyl co-treated with 2,4,5,2',4',5'-hexachlorobiphenyl co-treated with PCB 180] results in increased expression of HIF1A mRNA (PMID 15808785)
- [2,4,4'-trichlorobiphenyl co-treated with 2,4,5,2',5'-pentachlorobiphenyl co-treated with 2,3',4,4',5-pentachlorobiphenyl co-treated with 2,2',3',4,4',5-hexachlorobiphenyl co-treated with 2,4,5,2',4',5'-hexachlorobiphenyl co-treated with PCB 180] results in increased expression of KDR mRNA (PMID 15808785)
- [2,4,4'-trichlorobiphenyl co-treated with 2,4,5,2',5'-pentachlorobiphenyl co-treated with 2,3',4,4',5-pentachlorobiphenyl co-treated with 2,2',3',4,4',5-hexachlorobiphenyl co-treated with 2,4,5,2',4',5'-hexachlorobiphenyl co-treated with PCB 180] results in increased expression of PTGS2 mRNA (PMID 15808785)
